Pathway: molybdopterin biosynthesis
Organism: Thiobacillus denitrificans (strain ATCC 25259 / T1)

Class: Cofactor biosynthesis

Member: Cyclic pyranopterin monophosphate synthase, gene moaC (Tbd_0569), UniProt Q3SL94, EC 4.6.1.17
  (8S)-3',8-cyclo-7,8-dihydroguanosine 5'-triphosphate = cyclic pyranopterin phosphate + diphosphate [RHEA:49580]
  Evidence for the pathway: by sequence model
